Curated chemical-gene interactions, Comparative Toxicogenomics Database
Organism: Caenorhabditis elegans

The compound results in decreased activity of protein:
- ACHE (PMID 18569613)

Compound: dimethoxon (MeSH C002302)
